# Thrombospondin 1 complex
Organism: Bos taurus
Complex Portal accession: CPX-4107
Also called: TSP-1 complex; TSP1 trimer
Assembly: Homotrimer

Secreted glycoprotein that functions during the tissue remodeling that is associated with development, wound healing, synaptogenesis, angiogenesis, and cancer. Through its interactions with proteins and proteoglycans, such as glycosaminoglycans, low density lipoprotein receptor-related protein-1, various integrins, calreticulin, and fibrinogen, TSP-1 functions at the interface of the cell membrane and the extracellular matrix to regulate matrix structure and cellular behaviour.

Gene Ontology: collagen binding (GO:0005518); endothelial cell-cell adhesion (GO:0071603); calcium ion binding (GO:0005509); integrin binding (GO:0005178); thrombospondin complex (GO:1990341)

Components:
1. THBS1 (Thrombospondin-1, UniProt Q28178), 3 copies

Evidence: biological system reconstruction evidence based on inference from background scientific knowledge used in manual assertion (ECO:0005547)
References: PMID 15094115